cyclohexyl methylphosphonic acid
Mus musculus, Comparative Toxicogenomics Database, MeSH C073636

Cyclohexyl methylphosphonic acid analog results in decreased activity of protein:
- Ache (PMID 26965078)
